Pathogenesis mechanism based on the activation of p38 MAPK signal pathway and the therapeutic effect of TAK715
The link between osteoporosis and frozen shoulder: exploring the therapeutic effect of TAK715 on reversing fibrosis and protecting against osteoporosis via the p38 MAPK signaling pathway. Xinhao Li, et al. BMC Musculoskelet Disord. 2024;25(NA). PMC11580655, F9

The pathogenesis mechanism based on the activation of p38 MAPK signal pathway and the therapeutic effect of TAK715. Briefly, the extrinsic or intrinsic reasons produced fibrogenic stimuli and the stimuli triggered synovium fibroblast apoptosis and recruited macrophage infiltration. At the initial pathogenesis phase, the osteoclast was also activated. In this stage, the patients suffered from pain, stiffness and bone loss. Under the cessation of fibrogenic stimuli and consistent cell apoptosis, the ECM secreting is stopped and degraded. The FS comes into thawing phase. Holistically, the TAK715 could correct the fibrosis and local osteoporosis to accelerate the rehabilitation. (Created from https://www.biorender.com)

Candidate Homo sapiens genes, from OCR of the figure and alias matching: CRK, MAPK14, MAPK1, AIMP2, GRAP2, AHSA1, POLDIP2, MAPK11, MAPK12, MAPK13, RELA, SYT1, GORASP1, WNK1, NFKB1
